nitrate reduction IX (dissimilatory) (MetaCyc pathway; reactions matched in BKMS-react)

1. nitrate + menaquinol = nitrite + menaquinone + H2O
   enzyme: nitrate reductase (quinone) (EC 1.7.5.1) [Escherichia coli K-12 narG, narH, narI, narV, narY, narZ; Bacillus subtilis subsp. subtilis str. 168 narG, narH, narI]
   note: natural substrates
   ids: MetaCyc RXN-16471,RXN0-3501; BRENDA BS406128
2. menaquinone + sn-glycerol 3-phosphate = menaquinol + glycerone phosphate
   enzyme: glycerol-3-phosphate dehydrogenase (EC 1.1.5.3) [Homo sapiens GPD2; Mus musculus Gpd2; Saccharomyces cerevisiae S288C GUT2; Escherichia coli K-12 glpA, glpB, glpD; Arabidopsis thaliana SDP6; Bacillus subtilis subsp. subtilis str. 168 glpD]
   note: natural substrates
   ids: MetaCyc RXN-15740
Gene names in square brackets are Swiss-Prot proteins with that EC number.